Reaction: L-leucine (MNXM1106761) + L-threonine (MNXM142) + ATP (MNXM3) = H(+) (MNXM1) + ADP (MNXM40333) + Thr-Leu (MNXM732636) + phosphate (MNXM9)
Mass and charge balanced.
Compounds:
- L-leucine (MNXM1106761; chebi:57427), C6H13NO2, charge 0, SMILES CC(C)C[C@H]([NH3+])C(=O)[O-]
- L-threonine (MNXM142; chebi:57926), C4H9NO3, charge 0, SMILES C[C@@H](O)[C@H]([NH3+])C(=O)[O-]
- ATP (MNXM3; chebi:30616), C10H12N5O13P3, charge -4, SMILES NC1=NC=NC2=C1N=CN2[C@@H]1O[C@H](COP(=O)([O-])OP(=O)([O-])OP(=O)([O-])[O-])[C@@H](O)[C@H]1O
- H(+) (MNXM1; mnx:PROTON), H, charge 1, SMILES [H+]
- ADP (MNXM40333; chebi:456216), C10H12N5O10P2, charge -3, SMILES NC1=NC=NC2=C1N=CN2[C@@H]1O[C@H](COP(=O)([O-])OP(=O)([O-])[O-])[C@@H](O)[C@H]1O
- Thr-Leu (MNXM732636; chebi:74860), C10H20N2O4, charge 0, SMILES CC(C)C[C@H](NC(=O)[C@@H](N)[C@@H](C)O)C(=O)O
- phosphate (MNXM9; chebi:43474), HO4P, charge -2, SMILES [H]OP(=O)([O-])[O-]

The same reaction in each source database:
- ModelSEED: ATP + L-Leucine + L-Threonine = ADP + Phosphate + H+ + Thr-Leu

Names: L-amino acid ligase (Thr-Leu); LAAL16

Source identifiers: ModelSEED rxn09904
MetaNetX MNXR145354
